# DDT-dehydrochlorinase
EC 4.5.1.1
Class: Lyases > Carbon-halide lyases > Carbon-halide lyases (only sub-subclass identified to date)
Systematic name: 1,1,1-trichloro-2,2-bis(4-chlorophenyl)ethane chloride-lyase [1,1-dichloro-2,2-bis(4-chlorophenyl)ethylene-forming]
Also called: DDT-ase; 1,1,1-trichloro-2,2-bis(4-chlorophenyl)ethane chloride-lyase; DDTase

Reaction:
* 1,1,1-trichloro-2,2-bis(4-chlorophenyl)ethane = 1,1-dichloro-2,2-bis(4-chlorophenyl)ethylene + chloride

Reactions in KEGG:
* DDT <=> 1,1-Dichloro-2,2-bis(4-chlorophenyl)ethylene + Hydrochloric acid (R04522)

Substrates:
* 1,1,1-trichloro-2,2-bis(4-chlorophenyl)ethane

Products:
* 1,1-dichloro-2,2-bis(4-chlorophenyl)ethylene; chloride

Pathways:
* Dioxin degradation (map00621)
* Microbial metabolism in diverse environments (map01120)

Orthologs:
* DDT-dehydrochlorinase (dhl1, K22678)

History:
* EC 4.5.1.1 created 1961

References:
* LIPKE H and KEARNS CW. DDT dehydrochlorinase. I. Isolation, chemical properties, and spectrophotometric assay. J Biol Chem 234:2123-8 (1959) PMID:13673024
* LIPKE H and KEARNS CW. DDT dehydrochlorinase. II. Substrate and cofactor specificity. J Biol Chem 234:2129-32 (1959) PMID:13673025
* Moorefield HH. Purification of DDT-dehydrochlorinase from resistant houseflies. Contr Boyce Thompson Inst 18:303-310 (1956)
